Compound: 2-(3,5-Dichlorophenylcarbamoyl)-1,2-dimethylcyclopropane-1-carboxylic acid
KEGG compound C15249

Properties:
Formula: C13H13Cl2NO3
Exact mass: 301.0272
Mol weight: 302.1532

Cross-references:
CAS: 71937-45-6
PubChem: 17396246
ChEBI: 79751
NIKKAJI: J31.001H
